Organism: Priestia megaterium (Bacillus megaterium)

Member: Bifunctional protein GlmU, gene glmU, UniProt P28017, EC 2.7.7.23, 2.3.1.157
  alpha-D-glucosamine 1-phosphate + acetyl-CoA = N-acetyl-alpha-D-glucosamine 1-phosphate + CoA + H(+) [RHEA:13725]
  N-acetyl-alpha-D-glucosamine 1-phosphate + UTP + H(+) = UDP-N-acetyl-alpha-D-glucosamine + diphosphate [RHEA:13509]
  Cofactors: Mg(2+)
  Location: Cytoplasm

Pathway: LPS lipid A biosynthesis (bacterial outer membrane biogenesis) in Priestia megaterium (Bacillus megaterium).
